Class: enzyme

Members:
1. Cbl proto-oncogene B: CBLB (Cbl proto-oncogene B)
2. cereblon: CRBN (cereblon)
3. DDB1 and CUL4 associated factor 1: DCAF1 (DDB1 and CUL4 associated factor 1)
4. F-box protein 3: FBXO3 (F-box protein 3)
5. F-box protein 22: FBXO22 (F-box protein 22)
6. kelch domain containing 2: KLHDC2 (kelch domain containing 2)
7. kelch like family member 12: KLHL12 (kelch like family member 12)
8. MDM2 proto-oncogene: MDM2 (MDM2 proto-oncogene)
9. S-phase kinase associated protein 2: SKP2 (S-phase kinase associated protein 2)
10. STIP1 homology and U-box containing protein 1: STUB1 (STIP1 homology and U-box containing protein 1)
11. ubiquitin protein ligase E3 component n-recognin 2: UBR2 (ubiquitin protein ligase E3 component n-recognin 2)
12. von Hippel-Lindau tumor suppressor: VHL (von Hippel-Lindau tumor suppressor)
13. zinc finger and BTB domain containing 25: ZBTB25 (zinc finger and BTB domain containing 25)

Target family: E3 ubiquitin ligase components